GTF3C4
Organism: Homo sapiens
Identifier: Q9UKN8
Protein name: General transcription factor 3C polypeptide 4

Regulation collected from pathway and interaction resources:
- FOXP3 (Forkhead box protein P3) regulates transcription of GTF3C4 [HTRIdb; PMID 20554955]
- Binding partners, no direction known: GTF3C1 [HINT, HPRD; PMID 10523658, 17409385, 33961781, 37418517]; GTF3C2 [HINT, HPRD; PMID 10523658, 33961781, 37418517]; GTF3C5 [HINT, HPRD; PMID 10523658, 33961781]; POLR3C [HINT, HPRD; PMID 10373544, 10523658]

Intercellular roles and location: intracellular, receptor